One subsystem of OptFlux repository model iAP358, a genome-scale metabolic model of an organism that the file does not name: 9 reactions.

1. araT
   L-tryptophan + 4-methyl-2-oxopentanoate <-> L-leucine + indol-3-pyruvate  (cytoplasm)

2. ipd
   indol-3-pyruvate -> CO2 + indol-3-acetaldehyde  (cytoplasm)

3. unk
   H2O + NAD(+) + indol-3-acetaldehyde -> H(+) + indol-3-acetate + NADH  (cytoplasm)

4. unk
   indol-3-pyruvate + H(+) + NADH -> indol-3-lactate + NAD(+)  (cytoplasm)

5. araT
   L-tryptophan + 2-oxoglutarate <-> indol-3-pyruvate + L-glutamate  (cytoplasm)

6. araT
   L-tryptophan + phenylpyruvate <-> indol-3-pyruvate + L-phenylalanine  (cytoplasm)

7. araT
   L-tryptophan + 3-methyl-2-oxopentanoate <-> indol-3-pyruvate + L-isoleucine  (cytoplasm)

8. araT
   L-tryptophan + 4-hydroxyphenylpyruvate <-> L-tyrosine + indol-3-pyruvate  (cytoplasm)

9. araT
   L-tryptophan + 4-methylthio 2-oxobutyrate <-> L-methionine + 4-hydroxyphenylpyruvate  (cytoplasm)

Subsystem: Tryptophan metabolism